MNXR132983: 6-phosphofructo-2-kinase

Reaction: D-allulose 6-phosphate (MNXM1104516) + ATP (MNXM3) = D-Psicose 2,6-bisphosphate (MNXM167580) + ADP (MNXM40333)
Not balanced or not checked.
Compounds:
- D-allulose 6-phosphate (MNXM1104516; chebi:61519), C6H11O9P, charge -2, SMILES O=C(CO)[C@H](O)[C@H](O)[C@H](O)COP(=O)([O-])[O-]
- ATP (MNXM3; chebi:30616), C10H12N5O13P3, charge -4, SMILES NC1=NC=NC2=C1N=CN2[C@@H]1O[C@H](COP(=O)([O-])OP(=O)([O-])OP(=O)([O-])[O-])[C@@H](O)[C@H]1O
- D-Psicose 2,6-bisphosphate (MNXM167580; sabiorkM:20840)
- ADP (MNXM40333; chebi:456216), C10H12N5O10P2, charge -3, SMILES NC1=NC=NC2=C1N=CN2[C@@H]1O[C@H](COP(=O)([O-])OP(=O)([O-])[O-])[C@@H](O)[C@H]1O
EC numbers: 2.7.1.105 (6-phosphofructo-2-kinase)

The same reaction in each source database:
- SABIO-RK 6838: ATP + D-Psicose 6-phosphate = ADP + D-Psicose 2,6-bisphosphate
